Fcer1g (MGI:MGI:95496)
Organism: Mus musculus
Type: Gene Ontology causal activity model

Annotated activities:
- Fcer1g has IgE binding [PMID 2527850]
- Fcer1g has IgE receptor activity; occurs in mast cell [PMID 14764707]
- Fcer1g has IgG binding [PMID 14643301]
- Fcer1g has identical protein binding; input Fcer1g [PMID 15184345]
- Fcer1g acts causally upstream of or within positive regulation of interleukin-10 production [PMID 11911824]
- Fcer1g acts causally upstream of or within positive regulation of type I hypersensitivity [PMID 14764707]
- Fcer1g acts causally upstream of or within positive regulation of tumor necrosis factor production [PMID 10229794, PMID 14764707]
- Fcer1g acts causally upstream of or within phagocytosis, engulfment [PMID 11911823]
- Fcer1g acts causally upstream of or within positive regulation of phagocytosis [PMID 11237803]
- Fcer1g acts causally upstream of or within Fc-gamma receptor signaling pathway [PMID 23602766]
- Fcer1g acts causally upstream of or within protein localization to plasma membrane (occurs in macrophage; primary input Cd300ld) [PMID 17543387]
- Fcer1g acts causally upstream of or within protein localization to plasma membrane (occurs in neutrophil; primary input Cd300ld) [PMID 17543387]
- Fcer1g acts causally upstream of or within osteoclast differentiation [PMID 21841309]
- Fcer1g acts causally upstream of or within innate immune response [PMID 23602766]
- Fcer1g acts causally upstream of or within cell surface receptor signaling pathway (occurs in mast cell) [PMID 9000133]
- Fcer1g acts causally upstream of or within neutrophil chemotaxis [PMID 8976192]
- Fcer1g acts causally upstream of or within interleukin-2 production [PMID 15184345]
- Fcer1g acts causally upstream of or within positive regulation of mast cell cytokine production [PMID 14764707]
- Fcer1g acts causally upstream of or within Fc receptor mediated stimulatory signaling pathway (occurs in mast cell) [PMID 14764707]
- Fcer1g acts causally upstream of or within positive regulation of mast cell degranulation [PMID 14764707]
- Fcer1g acts causally upstream of or within defense response to bacterium [PMID 11237803]
- Fcer1g acts causally upstream of or within regulation of immune response [PMID 11911824]
- Fcer1g acts causally upstream of or within positive regulation of protein localization to cell surface [PMID 15184345]
- Fcer1g acts causally upstream of or within negative regulation of mast cell apoptotic process [PMID 14764707]
- Fcer1g acts causally upstream of or within immunoglobulin mediated immune response [PMID 10395649]
- Fcer1g acts causally upstream of or within antigen processing and presentation of exogenous peptide antigen via MHC class I [PMID 11911824]
- Fcer1g acts causally upstream of or within T cell differentiation involved in immune response [PMID 23602766]
- Fcer1g acts causally upstream of or within positive regulation of immune response [PMID 10395649]
- Fcer1g acts causally upstream of or within cell surface receptor signaling pathway [PMID 11911823]
- Fcer1g acts causally upstream of or within mast cell activation [PMID 14764707]
- Fcer1g acts causally upstream of or within positive regulation of interleukin-6 production [PMID 14764707]
- Fcer1g acts causally upstream of or within antigen processing and presentation of exogenous peptide antigen via MHC class II [PMID 14643301]
- Fcer1g acts causally upstream of or within positive regulation of type III hypersensitivity [PMID 8976192]
- Fcer1g acts causally upstream of or within signal transduction [PMID 12192036]
- Fcer1g acts causally upstream of or within positive regulation of type IIa hypersensitivity [PMID 11911824]
- Fcer1g has protein binding; input Clec4d [PMID 23602766]
- Fcer1g has protein binding; input Oscar [PMID 15184345]
- Fcer1g has protein binding; input Cd300c2 [PMID 12893283]
- Fcer1g has protein binding; input Cd300ld; occurs in macrophage [PMID 17543387]
Other statements:
- Fcer1g (contributes to IgE binding (occurs in mast cell)) [PMID 14764707]
- Fcer1g (located in cell surface) [PMID 15184345]
- Fcer1g (located in external side of plasma membrane (part of mast cell)) [PMID 14764707]
- Fcer1g (located in external side of plasma membrane) [PMID 2527850]
- Fcer1g (located in membrane raft) [PMID 12192036]
- Fcer1g (located in plasma membrane) [PMID 23602766]
- Fcer1g (located in plasma membrane) [PMID 2527850]
- Fcer1g (part of Fc-epsilon receptor I complex (part of mast cell)) [PMID 14764707]